Relations of Homo sapiens ZPR1 in Comparative Toxicogenomics Database, through Pathway Commons
Gene-to-gene relations here were derived automatically, often by joining two papers through a shared chemical. They need not mean that one gene acts on the other.

ZPR1 has its expression controlled by INS [PMID 28628672].
ZPR1 has its state changed by ABCC1 [PMID 12018890, 23052202, 26598702]; AQP9 [PMID 15336539, 16968895, 19100828, 23563754, 25953102, 26598702]; CSF3 [PMID 22940758, 26598702]; SLC2A1 [PMID 17064664, 26598702].
ZPR1 is affected by 17beta-estradiol [PMID 31614463]; 2,3,7,8-tetrachlorodibenzodioxine [PMID 22903824]; 2-palmitoylglycerol [PMID 37199045]; 3-isobutyl-1-methyl-7H-xanthine [PMID 28628672]; Arsenic Trioxide [PMID 26598702]; CGP 52608 [PMID 28238834]; N(alpha)-methyl-L-tryptophan [PMID 31054353]; Resveratrol [PMID 23557933]; aflatoxin B1 [PMID 27153756]; aristolochic acid A [PMID 33212167]; bisphenol A [PMID 21786754, 28628672, 30903817, 31601247, 34186270]; cobalt dichloride [PMID 19376846]; cyclosporin A [PMID 20106945, 25562108, 27989131]; dexamethasone [PMID 28628672]; indometacin [PMID 28628672]; ivermectin [PMID 32959892]; nickel atom [PMID 24768652]; perfluorononanoic acid [PMID 32588087]; phenobarbital [PMID 19159669, 23091169]; potassium chromate [PMID 22714537]; rotenone [PMID 29955902]; sodium arsenite [PMID 30528433]; tert-butyl hydroperoxide [PMID 15336504]; valproic acid [PMID 23179753, 25979313, 29154799].
ZPR1 is in a complex with RORA.